hypodermin C
EC 3.4.21.49
Class: Hydrolases > Acting on peptide bonds (peptidases) > Serine endopeptidases
Also called: Hypoderma collagenase

Reaction
- Hydrolysis of proteins including native collagen at !Ala bond leaving an N-terminal (75%) and a C-terminal (25%) fragment

Comment
- From the larva of a warble fly, Hypoderma lineatum. Little action on small molecule substrates of trypsin, chymotrypsin, elastase or microbial collagenases. In peptidase family S1 (trypsin family)

Orthologs
- hypodermin C (K20752)

History
- EC 3.4.21.49 created 1981

References
- Lecroisey A et al. Chemical and enzymatic characterization of the collagenase from the insect Hypoderma lineatum. Eur J Biochem 101:385-93 (1979) PMID:230030
- Lecroisey A and Keil B. Specificity of the collagenase from the insect Hypoderma lineatum. Eur J Biochem 152:123-30 (1985) PMID:2995028
- Lecroisey A et al. Complete amino acid sequence of the collagenase from the insect Hypoderma lineatum. J Biol Chem 262:7546-51 (1987) PMID:3034899
